Reaction: (4R)-hydroxysphinganine (MNXM1104918) + Fatty acid (MNXM739622) = Ceramide II (MNXM729911) + H2O (WATER)
Not balanced or not checked.
Compounds:
- (4R)-hydroxysphinganine (MNXM1104918; chebi:64124), C18H40NO3, charge 1, SMILES CCCCCCCCCCCCCC[C@@H](O)[C@@H](O)[C@@H]([NH3+])CO
- Fatty acid (MNXM739622; seedM:cpd19000), CHO2*, charge 0, SMILES [*]C(=O)O[H]
- Ceramide II (MNXM729911; seedM:cpd08927), C19H38NO4*, charge 0, SMILES [*]C(=O)N[C@@H](CO)[C@H](O)[C@H](O)CCCCCCCCCCCCCC
- H2O (WATER; mnx:WATER), H2O, charge 0, SMILES [H]O[H]

The same reaction in each source database:
- ModelSEED: H2O + Ceramide II = Phytosphingosine + Fatty acid

Names: Phytoceramide amidohydrolase

Source identifiers: ModelSEED rxn39730
MetaNetX MNXR183151
